Hipk1 (homeodomain interacting protein kinase 1)
Mus musculus, PhosphoSitePlus kinase-substrate dataset

Notation: residue and position, then seven residues on each side, with modifiable residues in lower case

Substrates (1):
- Daxx (Fas death domain-associated protein): S669 TsVQPMPsPPLAsVA (in vivo)
